A drug

[Properties]
  Formula: C63H113N11O12
  Exact mass: 1215.8570
  Mol weight: 1216.64

[Efficacy]
  Antiviral, Cyclophilin inhibitor

[Targets]
  PPIA

[Pathways of the targets]
  Viral life cycle - HIV-1 (hsa03250)

The drug described above: Alisporivir (USAN)
KEGG drug D10087

[Classification]
  Target-based classification of drugs > Enzymes > Isomerases (EC5) > Peptidylprolyl isomerase > PPIA

[Comment]
  Cyclosporine derivative
  Treatment of chronic hepatitis C

[Cross-references]
  CAS: 254435-95-5
  PubChem: 135626806
  LigandBox: D10087
